Copper
Oncorhynchus gilae apache, Comparative Toxicogenomics Database, MeSH D003300

Copper results in decreased expression of:
- CHRM1 (PMID 9827057)
